Pathway figure: Prevalent mutations in acute myeloid leukemia (AML) potentially affect HIF levels in cancer cells
Paper: Hypoxia-Inducible Factors in Cancer Stem Cells and Inflammation. Gong Peng, et al. Trends Pharmacol Sci. ;36(6):374-383. PMC4461458, Fig. 2
Possible Homo sapiens genes, matched automatically to the figure's text: MTOR, MDM2, HIF1A, VHL

Caption: Prevalent mutations in acute myeloid leukemia (AML) potentially affect HIF levels in cancer cells. Mutations of genes encoding isocitrate dehydrogenase (IDH) 1 and 2, which are mutated in 10–15% of AML, inactivates PHD to suppress HIF hydroxylation. FLT3 mutations (found in 25–35% AML cases) stimulates PI3K/AKT pathway to enhance HIF translation. NPM mutation, which was found in 30% of AML with normal karyotype (NC), reduces p14ARF, and HIF inhibitors. TP53 mutation reduces expression of MDM2, an alternative E3 ubiquitinylation ligase E3 for HIF. This in turn may reduce HIF ubiquitinylation.
